Curated chemical-gene interactions, Comparative Toxicogenomics Database
Organism: organism not stated

Interactions in context:
- the compound binds to and results in increased activity of GABBR1 protein (PMID 11271399)

Effects on cell and tissue processes:
- the compound results in decreased chemical synaptic transmission, in Hippocampus (PMID 6271336, 7820683)
- the compound results in decreased chemical synaptic transmission, in Olfactory Pathways (PMID 7820683)
- the compound results in increased excitatory postsynaptic potential, in CA1 Region, Hippocampal, Neurons (PMID 3956615)
- the compound results in decreased inhibitory postsynaptic potential, in CA1 Region, Hippocampal, Neurons (PMID 3956615)

Compound: Baclofen (MeSH D001418)
